Gemin6 (MGI:MGI:1914492)
GO-CAM causal activity model. Organism: Mus musculus.

Annotated activities:
- Gemin6 has protein binding; input Gemin7 [physical interaction: PMID 11591653]